MNXR183645: reaction in the MetaNetX namespace

Reaction: UDP + 2 H(+) + 3-C-gluc-tautomer-2-hydroxyflavanones = UDP-alpha-D-glucose + 2-Hydroxyflavanones
Mass and charge balanced.
Compounds:
- UDP (MNXM1102128; chebi:58223), C9H11N2O12P2, charge -3, SMILES O=C1C=CN([C@@H]2O[C@H](COP(=O)([O-])OP(=O)([O-])[O-])[C@@H](O)[C@H]2O)C(=O)N1
- H(+) (MNXM1; mnx:PROTON), H, charge 1, SMILES [H+]
- 3-C-gluc-tautomer-2-hydroxyflavanones (MNXM744177; seedM:cpd36168), C21H15O10*6, charge -1, SMILES [*]C1=C([*])C([*])=C(C([O-])=C([*])C(=O)C2=C(O)C=C(O)C([C@@H]3O[C@H](CO)[C@@H](O)[C@H](O)[C@H]3O)=C2O)C([*])=C1[*]
- UDP-alpha-D-glucose (MNXM1364019; chebi:58885), C15H22N2O17P2, charge -2, SMILES O=C1C=CN([C@@H]2O[C@H](COP(=O)([O-])OP(=O)([O-])O[C@H]3O[C@H](CO)[C@@H](O)[C@H](O)[C@H]3O)[C@@H](O)[C@H]2O)C(=O)N1
- 2-Hydroxyflavanones (MNXM744175; seedM:cpd36153), C15H6O5*6, charge 0, SMILES [*]C1=C([*])C([*])=C(C2(O)OC3=CC(O)=CC(O)=C3C(=O)C2[*])C([*])=C1[*]
EC numbers: 2.4.1.dc

The same reaction in each source database:
- ModelSEED rxn40749: UDP-glucose + 2-Hydroxyflavanones = UDP + 3-C-gluc-tautomer-2-hydroxyflavanones
